Organism: Platanus orientalis (Oriental plane-tree)

Member: Triosephosphate isomerase, UniProt P85814, EC 5.3.1.1
  D-glyceraldehyde 3-phosphate = dihydroxyacetone phosphate [RHEA:18585]
  Evidence for the pathway: by similarity

Pathway: gluconeogenesis (carbohydrate biosynthesis) in Platanus orientalis (Oriental plane-tree).
